Human-GEM: Protein degradation
Organism: Homo sapiens
35 reactions and 18 genes.

- albumin + 608 ATP + 1216 H2O -> 608 ADP + 63 alanine + 27 arginine + 17 asparagine + 36 aspartate + 35 cysteine + 62 glutamate + 20 glutamine + 13 glycine + 619 H+ + 16 histidine + 9 isoleucine + 64 leucine + 60 lysine + 7 methionine + 35 phenylalanine + 608 Pi + 24 proline + 28 serine + 29 threonine + 2 tryptophan + 19 tyrosine + 43 valine in the cytosol. albumin (albumin), encoded by ALB.
- albumin + 608 ATP + 1216 H2O -> 608 ADP + 63 alanine + 27 arginine + 17 asparagine + 36 aspartate + 35 cysteine + 62 glutamate + 20 glutamine + 13 glycine + 619 H+ + 16 histidine + 9 isoleucine + 64 leucine + 60 lysine + 7 methionine + 35 phenylalanine + 608 Pi + 24 proline + 28 serine + 29 threonine + 2 tryptophan + 19 tyrosine + 43 valine in the lysosome. degradation of albumin, encoded by CTSA or CTSG or LGMN or CTSZ or CTSH or CTSC or CTSD or CTSL or CTSV or CTSK or CTSS or CTSB or TPP1 or CTSW or CTSF or CTSE or CTSO.
- antichymotrypsin + 422 ATP + 844 H2O -> 422 ADP + 34 alanine + 16 arginine + 19 asparagine + 25 aspartate + 3 cysteine + 29 glutamate + 17 glutamine + 16 glycine + 434 H+ + 9 histidine + 20 isoleucine + 59 leucine + 26 lysine + 14 methionine + 25 phenylalanine + 422 Pi + 16 proline + 30 serine + 29 threonine + 3 tryptophan + 9 tyrosine + 24 valine in the cytosol. degradation of antichymotrypsin, no gene assigned.
- antichymotrypsin + 422 ATP + 844 H2O -> 422 ADP + 34 alanine + 16 arginine + 19 asparagine + 25 aspartate + 3 cysteine + 29 glutamate + 17 glutamine + 16 glycine + 434 H+ + 9 histidine + 20 isoleucine + 59 leucine + 26 lysine + 14 methionine + 25 phenylalanine + 422 Pi + 16 proline + 30 serine + 29 threonine + 3 tryptophan + 9 tyrosine + 24 valine in the lysosome. degradation of antichymotrypsin, encoded by CTSA or CTSG or LGMN or CTSZ or CTSH or CTSC or CTSD or CTSL or CTSV or CTSK or CTSS or CTSB or TPP1 or CTSW or CTSF or CTSE or CTSO.
- antitrypsin + 417 ATP + 834 H2O -> 417 ADP + 26 alanine + 7 arginine + 19 asparagine + 24 aspartate + 3 cysteine + 32 glutamate + 18 glutamine + 24 glycine + 432 H+ + 13 histidine + 20 isoleucine + 51 leucine + 34 lysine + 10 methionine + 27 phenylalanine + 417 Pi + 19 proline + 25 serine + 30 threonine + 3 tryptophan + 6 tyrosine + 27 valine in the cytosol. degradation of antitrypsin, no gene assigned.
- antitrypsin + 417 ATP + 834 H2O -> 417 ADP + 26 alanine + 7 arginine + 19 asparagine + 24 aspartate + 3 cysteine + 32 glutamate + 18 glutamine + 24 glycine + 432 H+ + 13 histidine + 20 isoleucine + 51 leucine + 34 lysine + 10 methionine + 27 phenylalanine + 417 Pi + 19 proline + 25 serine + 30 threonine + 3 tryptophan + 6 tyrosine + 27 valine in the lysosome. degradation of antitrypsin, encoded by CTSA or CTSG or LGMN or CTSZ or CTSH or CTSC or CTSD or CTSL or CTSV or CTSK or CTSS or CTSB or TPP1 or CTSW or CTSF or CTSE or CTSO.
- apoB100 + 4560 ATP + 9120 H2O -> 4560 ADP + 275 alanine + 150 arginine + 247 asparagine + 233 aspartate + 25 cysteine + 298 glutamate + 230 glutamine + 207 glycine + 4584 H+ + 115 histidine + 285 isoleucine + 533 leucine + 357 lysine + 79 methionine + 224 phenylalanine + 4560 Pi + 171 proline + 392 serine + 300 threonine + 37 tryptophan + 151 tyrosine + 252 valine in the cytosol. degradation of apoB100, no gene assigned.
- apoB100 + 4560 ATP + 9120 H2O -> 4560 ADP + 275 alanine + 150 arginine + 247 asparagine + 233 aspartate + 25 cysteine + 298 glutamate + 230 glutamine + 207 glycine + 4584 H+ + 115 histidine + 285 isoleucine + 533 leucine + 357 lysine + 79 methionine + 224 phenylalanine + 4560 Pi + 171 proline + 392 serine + 300 threonine + 37 tryptophan + 151 tyrosine + 252 valine in the lysosome. degradation of apoB100, encoded by CTSA or CTSG or LGMN or CTSZ or CTSH or CTSC or CTSD or CTSL or CTSV or CTSK or CTSS or CTSB or TPP1 or CTSW or CTSF or CTSE or CTSO.
- apo-[ACP] + 123 ATP + 246 H2O -> 123 ADP + 11 alanine + 9 arginine + asparagine + 8 aspartate + 2 cysteine + 5 glutamate + 7 glutamine + 6 glycine + 123 H+ + histidine + 4 isoleucine + 20 leucine + 4 lysine + 5 methionine + 3 phenylalanine + 123 Pi + 9 proline + 8 serine + 6 threonine + 4 tyrosine + 11 valine in the cytosol. apo-[ACP] phosphorylation, no gene assigned.
- 86 ATP + 172 H2O + mitoApo-[ACP] -> 86 ADP + 3 alanine + arginine + asparagine + 13 aspartate + cysteine + 9 glutamate + 3 glutamine + 3 glycine + 100 H+ + histidine + 8 isoleucine + 10 leucine + 7 lysine + 5 methionine + 3 phenylalanine + 86 Pi + 5 proline + 3 serine + threonine + 4 tyrosine + 6 valine in the mitochondria. mitoApo-[ACP] phosphorylation, no gene assigned.
- apoC1 + 82 ATP + 164 H2O -> 82 ADP + 5 alanine + 4 arginine + asparagine + 4 aspartate + 8 glutamate + 3 glutamine + 3 glycine + 81 H+ + 4 isoleucine + 12 leucine + 9 lysine + 2 methionine + 4 phenylalanine + 82 Pi + 4 proline + 9 serine + 3 threonine + tryptophan + 7 valine in the cytosol. degradation of apoC1, no gene assigned.
- apoC2 + 100 ATP + 200 H2O -> 100 ADP + 7 alanine + 2 arginine + asparagine + 4 aspartate + 8 glutamate + 8 glutamine + 5 glycine + 104 H+ + isoleucine + 15 leucine + 6 lysine + 3 methionine + 4 phenylalanine + 100 Pi + 5 proline + 9 serine + 10 threonine + tryptophan + 5 tyrosine + 7 valine in the cytosol. degradation of apoC2, no gene assigned.
- apoC3 + 98 ATP + 196 H2O -> 98 ADP + 15 alanine + 4 arginine + 7 aspartate + 5 glutamate + 6 glutamine + 3 glycine + 100 H+ + histidine + 11 leucine + 6 lysine + 3 methionine + 4 phenylalanine + 98 Pi + 3 proline + 12 serine + 5 threonine + 3 tryptophan + 2 tyrosine + 9 valine in the cytosol. degradation of apoC3, no gene assigned.
- 2673 ATP + fibrinogen + 5346 H2O -> 2673 ADP + 134 alanine + 134 arginine + 138 asparagine + 176 aspartate + 48 cysteine + 186 glutamate + 110 glutamine + 262 glycine + 2747 H+ + 62 histidine + 104 isoleucine + 166 leucine + 154 lysine + 48 methionine + 98 phenylalanine + 2673 Pi + 114 proline + 278 serine + 182 threonine + 60 tryptophan + 98 tyrosine + 122 valine in the cytosol. degradation of fibrinogen, no gene assigned.
- 2673 ATP + fibrinogen + 5346 H2O -> 2673 ADP + 134 alanine + 134 arginine + 138 asparagine + 176 aspartate + 48 cysteine + 186 glutamate + 110 glutamine + 262 glycine + 2747 H+ + 62 histidine + 104 isoleucine + 166 leucine + 154 lysine + 48 methionine + 98 phenylalanine + 2673 Pi + 114 proline + 278 serine + 182 threonine + 60 tryptophan + 98 tyrosine + 122 valine in the lysosome. degradation of fibrinogen, encoded by CTSA or CTSG or LGMN or CTSZ or CTSH or CTSC or CTSD or CTSL or CTSV or CTSK or CTSS or CTSB or TPP1 or CTSW or CTSF or CTSE or CTSO.
- 405 ATP + 810 H2O + haptoglobin -> 405 ADP + 30 alanine + 9 arginine + 21 asparagine + 25 aspartate + 12 cysteine + 25 glutamate + 17 glutamine + 31 glycine + 411 H+ + 13 histidine + 18 isoleucine + 31 leucine + 35 lysine + 5 methionine + 8 phenylalanine + 405 Pi + 21 proline + 18 serine + 22 threonine + 8 tryptophan + 21 tyrosine + 36 valine in the cytosol. degradation of haptoglobin, no gene assigned.
- 405 ATP + 810 H2O + haptoglobin -> 405 ADP + 30 alanine + 9 arginine + 21 asparagine + 25 aspartate + 12 cysteine + 25 glutamate + 17 glutamine + 31 glycine + 411 H+ + 13 histidine + 18 isoleucine + 31 leucine + 35 lysine + 5 methionine + 8 phenylalanine + 405 Pi + 21 proline + 18 serine + 22 threonine + 8 tryptophan + 21 tyrosine + 36 valine in the lysosome. degradation of haptoglobin, encoded by CTSA or CTSG or LGMN or CTSZ or CTSH or CTSC or CTSD or CTSL or CTSV or CTSK or CTSS or CTSB or TPP1 or CTSW or CTSF or CTSE or CTSO.
- 809 ATP + 1618 H2O + plasminogen -> 809 ADP + 37 alanine + 42 arginine + 40 asparagine + 36 aspartate + 48 cysteine + 56 glutamate + 31 glutamine + 62 glycine + 810 H+ + 24 histidine + 22 isoleucine + 48 leucine + 49 lysine + 11 methionine + 21 phenylalanine + 809 Pi + 69 proline + 56 serine + 61 threonine + 19 tryptophan + 30 tyrosine + 48 valine in the cytosol. degradation of plasminogen, no gene assigned.
- 809 ATP + 1618 H2O + plasminogen -> 809 ADP + 37 alanine + 42 arginine + 40 asparagine + 36 aspartate + 48 cysteine + 56 glutamate + 31 glutamine + 62 glycine + 810 H+ + 24 histidine + 22 isoleucine + 48 leucine + 49 lysine + 11 methionine + 21 phenylalanine + 809 Pi + 69 proline + 56 serine + 61 threonine + 19 tryptophan + 30 tyrosine + 48 valine in the lysosome. degradation of plasminogen, encoded by CTSA or CTSG or LGMN or CTSZ or CTSH or CTSC or CTSD or CTSL or CTSV or CTSK or CTSS or CTSB or TPP1 or CTSW or CTSF or CTSE or CTSO.
- 621 ATP + 1242 H2O + prothrombin -> 621 ADP + 42 alanine + 44 arginine + 25 asparagine + 35 aspartate + 26 cysteine + 51 glutamate + 26 glutamine + 49 glycine + 634 H+ + 13 histidine + 22 isoleucine + 51 leucine + 29 lysine + 9 methionine + 21 phenylalanine + 621 Pi + 33 proline + 38 serine + 36 threonine + 14 tryptophan + 21 tyrosine + 37 valine in the cytosol. degradation of prothrombin, no gene assigned.
- 621 ATP + 1242 H2O + prothrombin -> 621 ADP + 42 alanine + 44 arginine + 25 asparagine + 35 aspartate + 26 cysteine + 51 glutamate + 26 glutamine + 49 glycine + 634 H+ + 13 histidine + 22 isoleucine + 51 leucine + 29 lysine + 9 methionine + 21 phenylalanine + 621 Pi + 33 proline + 38 serine + 36 threonine + 14 tryptophan + 21 tyrosine + 37 valine in the lysosome. degradation of prothrombin, encoded by CTSA or CTSG or LGMN or CTSZ or CTSH or CTSC or CTSD or CTSL or CTSV or CTSK or CTSS or CTSB or TPP1 or CTSW or CTSF or CTSE or CTSO.
- [apotransferin] + 697 ATP + 1394 H2O -> 697 ADP + 61 alanine + 27 arginine + 34 asparagine + 45 aspartate + 40 cysteine + 42 glutamate + 17 glutamine + 52 glycine + 699 H+ + 19 histidine + 15 isoleucine + 65 leucine + 58 lysine + 10 methionine + 28 phenylalanine + 697 Pi + 32 proline + 41 serine + 30 threonine + 8 tryptophan + 26 tyrosine + 48 valine in the cytosol. degradation of [apotransferin], no gene assigned.
- [apotransferin] + 697 ATP + 1394 H2O -> 697 ADP + 61 alanine + 27 arginine + 34 asparagine + 45 aspartate + 40 cysteine + 42 glutamate + 17 glutamine + 52 glycine + 699 H+ + 19 histidine + 15 isoleucine + 65 leucine + 58 lysine + 10 methionine + 28 phenylalanine + 697 Pi + 32 proline + 41 serine + 30 threonine + 8 tryptophan + 26 tyrosine + 48 valine in the lysosome. degradation of [apotransferin], encoded by CTSA or CTSG or LGMN or CTSZ or CTSH or CTSC or CTSD or CTSL or CTSV or CTSK or CTSS or CTSB or TPP1 or CTSW or CTSF or CTSE or CTSO.
- apoE + 316 ATP + 632 H2O -> 316 ADP + 39 alanine + 34 arginine + asparagine + 11 aspartate + 2 cysteine + 40 glutamate + 32 glutamine + 18 glycine + 320 H+ + 2 histidine + 2 isoleucine + 41 leucine + 13 lysine + 8 methionine + 4 phenylalanine + 316 Pi + 8 proline + 14 serine + 12 threonine + 8 tryptophan + 4 tyrosine + 24 valine in the cytosol. degradation of apoE, no gene assigned.
- apoE + 316 ATP + 632 H2O -> 316 ADP + 39 alanine + 34 arginine + asparagine + 11 aspartate + 2 cysteine + 40 glutamate + 32 glutamine + 18 glycine + 320 H+ + 2 histidine + 2 isoleucine + 41 leucine + 13 lysine + 8 methionine + 4 phenylalanine + 316 Pi + 8 proline + 14 serine + 12 threonine + 8 tryptophan + 4 tyrosine + 24 valine in the lysosome. degradation of apoE, encoded by CTSA or CTSG or LGMN or CTSZ or CTSH or CTSC or CTSD or CTSL or CTSV or CTSK or CTSS or CTSB or TPP1 or CTSW or CTSF or CTSE or CTSO.
- apoA1 + 266 ATP + 532 H2O -> 266 ADP + 23 alanine + 17 arginine + 5 asparagine + 16 aspartate + 30 glutamate + 19 glutamine + 11 glycine + 273 H+ + 6 histidine + 41 leucine + 22 lysine + 4 methionine + 8 phenylalanine + 266 Pi + 10 proline + 16 serine + 12 threonine + 5 tryptophan + 7 tyrosine + 15 valine in the cytosol. degradation of apoA1, no gene assigned.
- apoA1 + 266 ATP + 532 H2O -> 266 ADP + 23 alanine + 17 arginine + 5 asparagine + 16 aspartate + 30 glutamate + 19 glutamine + 11 glycine + 273 H+ + 6 histidine + 41 leucine + 22 lysine + 4 methionine + 8 phenylalanine + 266 Pi + 10 proline + 16 serine + 12 threonine + 5 tryptophan + 7 tyrosine + 15 valine in the lysosome. degradation of apoA1, encoded by CTSA or CTSG or LGMN or CTSZ or CTSH or CTSC or CTSD or CTSL or CTSV or CTSK or CTSS or CTSB or TPP1 or CTSW or CTSF or CTSE or CTSO.
- 284 ATP + 568 H2O + STAR -> 284 ADP + 21 alanine + 20 arginine + 11 asparagine + 10 aspartate + 5 cysteine + 22 glutamate + 17 glutamine + 21 glycine + 277 H+ + 6 histidine + 10 isoleucine + 31 leucine + 19 lysine + 12 methionine + 6 phenylalanine + 284 Pi + 12 proline + 20 serine + 12 threonine + 5 tryptophan + 4 tyrosine + 21 valine in the lysosome. degradation of STAR, encoded by CTSA or CTSG or LGMN or CTSZ or CTSH or CTSC or CTSD or CTSL or CTSV or CTSK or CTSS or CTSB or TPP1 or CTSW or CTSF or CTSE or CTSO.
- 192 ATP + GM2A + 384 H2O -> 192 ADP + 10 alanine + 4 arginine + 3 asparagine + 9 aspartate + 8 cysteine + 11 glutamate + 4 glutamine + 13 glycine + 197 H+ + 3 histidine + 12 isoleucine + 28 leucine + 11 lysine + 4 methionine + 5 phenylalanine + 192 Pi + 19 proline + 20 serine + 10 threonine + 3 tryptophan + 4 tyrosine + 12 valine in the lysosome. degradation of GM2A, encoded by CTSA or CTSG or LGMN or CTSZ or CTSH or CTSC or CTSD or CTSL or CTSV or CTSK or CTSS or CTSB or TPP1 or CTSW or CTSF or CTSE or CTSO.
- apocytochrome-C + 324 ATP + 648 H2O -> 324 ADP + 38 alanine + 23 arginine + 5 asparagine + 14 aspartate + 6 cysteine + 15 glutamate + 7 glutamine + 28 glycine + 316 H+ + 10 histidine + 6 isoleucine + 37 leucine + 14 lysine + 14 methionine + 10 phenylalanine + 324 Pi + 26 proline + 25 serine + 10 threonine + 3 tryptophan + 14 tyrosine + 20 valine in the lysosome. degradation of apocytochrome-C, encoded by CTSA or CTSG or LGMN or CTSZ or CTSH or CTSC or CTSD or CTSL or CTSV or CTSK or CTSS or CTSB or TPP1 or CTSW or CTSF or CTSE or CTSO.
- 349 ATP + glycogenin + 698 H2O -> 349 ADP + 22 alanine + 12 arginine + 12 asparagine + 26 aspartate + 6 cysteine + 15 glutamate + 14 glutamine + 18 glycine + 360 H+ + 9 histidine + 12 isoleucine + 39 leucine + 18 lysine + 8 methionine + 20 phenylalanine + 349 Pi + 15 proline + 31 serine + 25 threonine + 7 tryptophan + 13 tyrosine + 28 valine in the cytosol. degradation of glycogenin, no gene assigned. PMID 10395894, 10721716, 15489334, 8602861, 8661012.
- apoB48 + 4562 ATP + 9124 H2O -> 4562 ADP + 276 alanine + 150 arginine + 245 asparagine + 234 aspartate + 24 cysteine + 297 glutamate + 231 glutamine + 207 glycine + 4587 H+ + 114 histidine + 287 isoleucine + 536 leucine + 356 lysine + 79 methionine + 224 phenylalanine + 4562 Pi + 171 proline + 393 serine + 299 threonine + 37 tryptophan + 153 tyrosine + 250 valine in the lysosome. degradation of apoB48, encoded by CTSA or CTSG or LGMN or CTSZ or CTSH or CTSC or CTSD or CTSL or CTSV or CTSK or CTSS or CTSB or TPP1 or CTSW or CTSF or CTSE or CTSO.
- 474 ATP + 948 H2O + LPL -> 474 ADP + 34 alanine + 22 arginine + 20 asparagine + 22 aspartate + 10 cysteine + 31 glutamate + 13 glutamine + 32 glycine + 470 H+ + 16 histidine + 25 isoleucine + 38 leucine + 35 lysine + 7 methionine + 21 phenylalanine + 474 Pi + 20 proline + 43 serine + 25 threonine + 9 tryptophan + 17 tyrosine + 35 valine in the lysosome. degradation of LPL, no gene assigned.
- 104 ATP + 208 H2O + thioredoxin -> 104 ADP + 8 alanine + 3 asparagine + 7 aspartate + 5 cysteine + 10 glutamate + 5 glutamine + 5 glycine + 109 H+ + histidine + 4 isoleucine + 6 leucine + 12 lysine + 3 methionine + 9 phenylalanine + 104 Pi + 3 proline + 7 serine + 4 threonine + tryptophan + tyrosine + 11 valine in the cytosol. degradation of thioredoxin, no gene assigned.
- 165 ATP + 330 H2O + mitothioredoxin -> 165 ADP + 11 alanine + 9 arginine + 4 asparagine + 12 aspartate + 3 cysteine + 6 glutamate + 10 glutamine + 10 glycine + 163 H+ + 3 histidine + 9 isoleucine + 15 leucine + 11 lysine + 4 methionine + 6 phenylalanine + 165 Pi + 12 proline + 8 serine + 12 threonine + 2 tryptophan + 2 tyrosine + 17 valine in the cytosol. degradation of mitothioredoxin, no gene assigned.

Genes: ALB, CTSA, CTSG, LGMN, CTSZ, CTSH, CTSC, CTSD, CTSL, CTSV, CTSK, CTSS, CTSB, TPP1, CTSW, CTSF, CTSE, CTSO